Minoxidil
Canis lupus familiaris, Comparative Toxicogenomics Database, MeSH D008914

Effects on cell and tissue processes:
- Minoxidil results in decreased regulation of blood pressure, in Cardiovascular System (PMID 17582788)
- Minoxidil results in increased regulation of heart rate, in Heart (PMID 17582788)
